# ADP-ribosylation factor 3
KEGG ortholog K07938
Symbol: ARF3

Pathways
* Endocytosis (map04144)

Functional classification
* KEGG Orthology (KO) > Brite Hierarchies > Protein families: genetic information processing > Membrane trafficking
* KEGG Orthology (KO) > Brite Hierarchies > Protein families: signaling and cellular processes > Exosome
* KEGG Orthology (KO) > Brite Hierarchies > Protein families: signaling and cellular processes > GTP-binding proteins
* Membrane trafficking > Endosome - Golgi transport > Arf GTPases and associated proteins > Arf GTPases
* Exosome > Exosomal proteins > Exosomal proteins of other body fluids (saliva and urine)
* Exosome > Exosomal proteins > Exosomal proteins of colorectal cancer cells
* GTP-binding proteins > Small (monomeric) G-proteins > Arf/Sar Family > Arf [OT]

Genes in model organisms
* Homo sapiens (human): ARF3
* Mus musculus (house mouse): Arf3
* Rattus norvegicus (rat): Arf3
* Danio rerio (zebrafish): arf3b, arf3a

References
* Haun RS et al. Characterization of the human ADP-ribosylation factor 3 promoter. Transcriptional regulation of a TATA-less promoter. J Biol Chem 268:8793-800 (1993) PMID:8473323
